Signalling family: MHC-II signalling
Organism: Mus musculus
Source: CellChatDB v2

Ligand -> receptor pairs (+ joins subunits):
1. H2-Ea -> Cd4 (cell-cell contact; KEGG: mmu04514)
2. H2-Aa -> Cd4 (cell-cell contact; KEGG: mmu04514)
3. H2-Ab1 -> Cd4 (cell-cell contact; KEGG: mmu04514)
4. H2-Eb1 -> Cd4 (cell-cell contact; KEGG: mmu04514)
5. H2-DMa -> Cd4 (cell-cell contact; KEGG: mmu04514)
6. H2-DMb1 -> Cd4 (cell-cell contact; KEGG: mmu04514)
7. H2-DMb2 -> Cd4 (cell-cell contact; KEGG: mmu04514)
8. H2-Oa -> Cd4 (cell-cell contact; KEGG: mmu04514)
9. H2-Ob -> Cd4 (cell-cell contact; KEGG: mmu04514)

Ligand-side genes: H2-Aa (H-2 class II histocompatibility antigen, A-B alpha chain); H2-Ab1 (H-2 class II histocompatibility antigen, A beta chain); H2-DMa (Class II histocompatibility antigen, M alpha chain); H2-DMb1 (Class II histocompatibility antigen, M beta 1 chain); H2-DMb2; H2-Ea (H-2 class II histocompatibility antigen, E-D alpha chain); H2-Eb1 (H-2 class II histocompatibility antigen, E-B beta chain); H2-Oa; H2-Ob
Receptor genes: Cd4 (T-cell surface glycoprotein CD4)